Automatic matches of the figure's words to Homo sapiens gene names (unchecked): PRKAR1A, PRKAR1B, PRKAR2A, PRKAR2B, PRKACA, PRKACB, PRKACG, GRM1, GRM5, IK, PLCB1, PLCB2, PLCB3, PLCB4, CNR1, CNR2

Caption: Schematic illustration of molecular mechanisms for endocannabinoid-mediated retrograde suppression of synaptic transmission. When intracellular Ca2+ concentration is elevated after the activation of voltage-gated Ca2+ channels (VGCC) or NMDA receptors, 2-AG is produced by diacylglycerol lipase α (DGLα) and released from postsynaptic neurons (Ca2+-driven endocannabinoid release; Ca-ER). The enzyme producing diacylglycerol (DG) in response to Ca2+ elevation has not been identified yet. When PLCβ is stimulated by the activation of mGluR1/5 or other Gq/11-coupled receptors, DG is produced from phosphatidylinositol 4,5-bisphosphate (PIP2), DG is then converted to 2-AG by DGLα, and 2-AG is released from postsynaptic neurons (Receptor-driven endocannabinoid release; RER). When the activation of Gq/11-coupled receptors and the elevation of intracellular Ca2+ concentration occur concurrently, the production of 2-AG is accelerated through PLCβ-dependent pathway (Ca2+-assisted receptor-driven endocannabinoid release; Ca2+-assisted RER). 2-AG released from postsynaptic neurons activates presynaptic CB1 receptors. 2-AG also activates CB2 receptors and is reported to potentiate agonist-mediated GABAA receptor activation postsynaptically. Activation of CB1 receptor induces transient suppression of transmitter release through inhibition of VGCC and activation of K+ channels through Gβγ protein. Gα is responsible for the long-term suppression of transmitter release through inhibition of protein kinase A (PKA) signaling.
Paper: Endocannabinoid-Mediated Control of Neural Circuit Excitability and Epileptic Seizures. Yuki Sugaya, et al. Front Neural Circuits. 2021;15:781113. PMC8762319, F1
Pathway figure: Endocannabinoid-Mediated Control of Neural Circuit Excitability and Epileptic Seizures
